Candidate Homo sapiens genes, from OCR of the figure and alias matching: MTOR, TFAM, BAX, NLRP3

Caption: This figure illustrates the neuroprotective mechanisms of GLP-1 receptor agonists (GLP-1RAs) in neurons and microglia, highlighting the key molecular pathways involved in neurodegeneration and inflammation. In neurons, the binding of GLP-1 to its receptor (GLP-1R) activates the cyclic AMP (cAMP) and protein kinase A (PKA) signaling pathway, which in turn activates PI3K/Akt signaling. This activation leads to the downstream phosphorylation and inhibition of GSK-3β, reducing tau phosphorylation—a critical event in neurodegenerative diseases such as Alzheimer’s disease. Additionally, Akt activation promotes mitochondrial biogenesis by upregulating transcription factors such as Tfam, PGC-1α, and NRF-1, leading to enhanced energy production and reduced oxidative stress. The Akt/CREB pathway also activates Bcl-2 family proteins, inhibiting apoptosis by preventing cytochrome c release. Overall, these signaling events protect neurons from oxidative stress and apoptosis, which are central to neurodegeneration. In microglia, GLP-1R activation via PI3K/Akt signaling also reduces neuroinflammation by modulating NF-κB activity. This pathway decreases the production of pro-inflammatory cytokines, including IL-1β, TNF-α, and NLRP3, and increases anti-inflammatory markers such as IL-10, IL-4, arginase, and CD206. This shift in cytokine balance promotes the transformation of microglia into an anti-inflammatory state, which is neuroprotective, reducing overall inflammation and damage in the brain. The figure highlights the dual role of GLP-1RAs in reducing neurodegeneration by improving neuronal survival and modulating microglial activity, providing a potential therapeutic approach for neurodegenerative diseases such as AD and PD. AGE advanced glycation end products, Akt protein kinase B, Bax Bcl-2 associated X protein, Bcl-2 B-cell lymphoma 2, cAMP cyclic adenosine monophosphate, CREB cAMP response element-binding protein, GSK-3β glycogen synthase kinase-3 beta, IL-1β interleukin 1 beta, IL-4 interleukin 4, IL-10 interleukin 10, IRS insulin receptor substrate, IR insulin resistance, mTOR mammalian target of rapamycin, NF-κB nuclear factor kappa-light-chain-enhancer of activated B cells, NLRP3 NOD-, LRR-, and pyrin domain-containing protein 3, NRF-1 nuclear respiratory factor 1, PGC-1α peroxisome proliferator-activated receptor gamma coactivator 1-alpha, PI3K phosphatidylinositol 3-kinase, PKA protein kinase A, Tfam mitochondrial transcription factor A, TNF-α tumor necrosis factor alpha
Paper: Role of glucagon-like peptide-1 receptor agonists in Alzheimer’s disease and Parkinson’s disease. Chien-Tai Hong, et al. J Biomed Sci. 2024;31(NA). PMC11539687, F2
Pathway figure: This figure illustrates the neuroprotective mechanisms of GLP-1 receptor agonists (GLP-1RAs) in neurons and microglia, highlighting the key molecular pathways involved in neurodegeneration and inflammation
